Complex: AR-FOXA1 complex
Species: Homo sapiens
Database: CORUM
Description: Significant binding of each of FOXA1 to the androgen receptor (AR) binding regions was observed in ChIP assays in the absence of androgen while androgen did increase specific factor binding at specific sites.
Functions: nucleus; response to testosterone; positive regulation of DNA-templated transcription; cellular response to steroid hormone stimulus
Drugs: Using LNCaP cells, it was shown that (the non-FDA approved drug) dihydrotestosterone (DHT) increases the formation of the AR-FOXA1 complex (PMID: 12750453). Effects on transactivation were not found.
Cell line: LNCaP cells
Purification: coimmunoprecipitation; chromatin immunoprecipitation assay
Reference: PMID 12750453

Subunits (2):
- AR (androgen receptor): Androgen receptor
- FOXA1 (forkhead box A1): Hepatocyte nuclear factor 3-alpha
